Organism: Rattus norvegicus
Source: miRTarBase
Content: experimentally tested microRNA to target interactions; genes are those of the organism named

Repressed targets with strong evidence (2):
- Btg3 (BTG anti-proliferation factor 3): Luciferase reporter assay, Western blot; PMID 23770100
- Znrf2 (zinc and ring finger 2): Luciferase reporter assay, qRT-PCR; PMID 28320085

microRNA: rno-miR-142-5p
